hotrienol (cpd24999) in ModelSEED biochemistry

formula C10H16O, charge 0, mass 152.0; SMILES C=CC(C)(O)C/C=C/C(=C)C; InChIKey ZJIQIJIQBTVTDY-VOTSOKGWSA-N

MetaCyc CPD-7983

Consumed in:
- NADP + H+ + hotrienol => NADPH + 4-isopropylcyclohexenecarbaldehyde (rxn35898, EC 1.1.1.71)
- NAD + H+ + hotrienol => NADH + 4-isopropylcyclohexenecarbaldehyde (rxn35899, EC 1.1.1.71)
- NADP + 3 H+ + hotrienol <=> NADPH + (R)-(+)-Citronellal (rxn35963, EC 1.1.1.71)
- NAD + 3 H+ + hotrienol <=> NADH + (R)-(+)-Citronellal (rxn35964, EC 1.1.1.71)
- NADP + 3 H+ + hotrienol <=> NADPH + (S)-(-)-Citronellal (rxn36174, EC 1.1.1.71)
- NAD + 3 H+ + hotrienol <=> NADH + (S)-(-)-Citronellal (rxn36175, EC 1.1.1.71)
- NADP + 5 H+ + hotrienol <=> NADPH + Decanal (rxn36176, EC 1.1.1.71)
- NAD + 5 H+ + hotrienol <=> NADH + Decanal (rxn36177, EC 1.1.1.71)
- NADP + H+ + hotrienol <=> NADPH + Geranial (rxn36178, EC 1.1.1.71)
- NAD + H+ + hotrienol <=> NADH + Geranial (rxn36179, EC 1.1.1.71)